DYRK1B (Homo sapiens): relations recorded in Comparative Toxicogenomics Database

DYRK1B is affected by 17beta-estradiol [PMID 31614463]; 5-iodotubercidin [PMID 26953159]; Arsenic [PMID 25304211]; Arsenic Trioxide [PMID 15070760]; Delta(9)-tetrahydrocannabinol [PMID 29691375]; Lactic Acid [PMID 30851411]; acrylamide [PMID 32763439]; aflatoxin B1 [PMID 30157460]; aristolochic acid A [PMID 33212167]; benzo[a]pyrene [PMID 27901495]; crocidolite asbestos [PMID 17331233]; fonofos [PMID 22847954]; ivermectin [PMID 32959892]; niclosamide [PMID 36318118]; parathion [PMID 22847954]; silicon dioxide [PMID 25895662]; terbufos [PMID 22847954]; testosterone [PMID 33359661]; valproic acid [PMID 29154799].